Drug resistance mechanism of tumor immune microenvironment factors
Drug resistance and tumor immune microenvironment: An overview of current understandings (Review). Yan Liu, et al. Int J Oncol. 2024 Oct;65(4). PMC11387120, F3

Drug resistance mechanism of tumor immune microenvironment factors. Wnt, Wingless/Int; Wnt/β-catenin, Wingless/Int classical pathway; NF-κB, The κ-light chain of B cells activated by nuclear factor is enhanced; IL-11/IL-11R/gp130/JAK/STAT3, Anti-apoptotic signaling pathway; Smad2/3, Mothers against decapentaplegic homolog 2; STAT3, The gene on chromosome 17; PI3K/AKT/mTOR, classic pathways that respond to insulin signals; STAT3/NF-κB, dual signal antitumor; WWOX, REDOX enzyme gene containing WW domain; CSF1, macrophage colony stimulating factor; IL, interleukin; PD-1, immunosuppressive molecule; CTLA-4, cytotoxic T lymphocyte-associated protein 4; CCL22, antibody to eosinophil chemotactic protein 22; HIF1α, hypoxia-inducible factor; GDF15, growth differentiation factor 15; IGF, insulin-like growth factor; PI3K/AKT/survivin, phosphatidylinositol 3-kinase/protein kinase B/survivin signaling pathway; CCL8, CC chemokine ligand 8; JAK1, non-receptor tyrosine kinase; VEGF-C, vascular endothelial growth factor C; VEGFR3, VEGF receptor 3; MAPK, mitogen-activated protein kinase

Possible Homo sapiens genes, matched automatically to the figure's text: CCL22, HIF1A, CCL8, JAK1, STAT3
